fucose transport system substrate-binding protein
KEGG ortholog K25067
Symbol: fcsSBP

## Functional classification
KEGG Orthology (KO) > Brite Hierarchies > Protein families: signaling and cellular processes > Transporters
Transporters > ABC transporters, prokaryotic type > Saccharide, polyol, and lipid transporters > Fucose transporter

## Cross-references
COG: COG1653
TC: 3.A.1.1.47

## References
Higgins MA et al. Blood group antigen recognition by a solute-binding protein from a serotype 3 strain of Streptococcus pneumoniae. J Mol Biol 388:299-309 (2009) doi:10.1016/j.jmb.2009.03.012
Bidossi A et al. A functional genomics approach to establish the complement of carbohydrate transporters in Streptococcus pneumoniae. PLoS One 7:e33320 (2012) doi:10.1371/journal.pone.0033320
